hspQ
Escherichia coli K-12 MG1655, RegulonDB 14.5

Location: 1028404-1028721, reverse strand
Promoter sequences: the transcription start is the capital letter

Genes in order:
1. hspQ (b0966): heat shock protein HspQ

Transcription units:
- hspQ, from promoter hspQp (sigma32). Weak evidence.
